Relations of Homo sapiens D-Ribose 1-phosphate in INOH, through Pathway Commons
These relations were computed from reaction records, so a cited paper may support only one of the underlying steps. Where INOH names a whole class, such as kinases, every member is listed, tested or not.

D-Ribose 1-phosphate is produced from Orthophosphate.